PIGG (Homo sapiens): relations recorded in Recon X
Pathway Commons derived these pairs by rule from the database's reactions. Any PMIDs belong to those reactions, and may not test the pair.

PIGG catalyses a step that follows the step catalysed by CEPT1 [PMID 10191259, 12221122, 15208306, 15632136]; CHPT1 [PMID 10191259, 12221122, 15208306, 15632136]; PIGO [PMID 8463218, 10781593, 15208306, 15632136]; PIGZ [PMID 15208306, 15632136]; SELENOI [PMID 10191259, 12221122, 15208306, 15632136].
PIGG catalyses a step that precedes the step catalysed by GPAA1 [PMID 9356492, 9468317, 10727241, 11483512, 12802054, 15208306 and 1 more]; PIGK [PMID 9356492, 9468317, 10727241, 11483512, 12802054, 15208306 and 1 more]; PIGS [PMID 9356492, 9468317, 10727241, 11483512, 12802054, 15208306 and 1 more]; PIGT [PMID 9356492, 9468317, 10727241, 11483512, 12802054, 15632136]; PIGU [PMID 9356492, 9468317, 10727241, 11483512, 12802054, 15208306 and 1 more]; PIGZ [PMID 15208306, 15632136].
PIGG controls consumption of phosphatidylethanolamine [PMID 15208306, 15632136].
PIGG controls production of diglyceride [PMID 15208306, 15632136].
PIGG is in a complex with PIGF [PMID 14681455, 29484956, 32156170].